ARP1 (SGD:S000001171)
GO-CAM causal activity model. Organism: Saccharomyces cerevisiae S288C.

Annotated activities:
- ARP1 acts in establishment of mitotic spindle orientation [mutant phenotype: PMID 8069915]
- ARP1 acts in nuclear migration [mutant phenotype: PMID 8069915]
- ARP1 acts in mitotic spindle orientation checkpoint signaling [genetic interaction: PMID 11285282]
- ARP1 has structural constituent of cytoskeleton [direct assay: PMID 9658168]
Other statements:
- ARP1 (part of dynactin complex) [direct assay: PMID 9658168]